Organism: Prosthecochloris aestuarii (strain DSM 271 / SK 413)

Sub-pathway: pyridoxine 5'-phosphate from D-erythrose 4-phosphate
Step 4 of 5: 4-hydroxythreonine-4-phosphate dehydrogenase, gene pdxA (Paes_0718), UniProt B4S6L0, EC 1.1.1.262
  4-(phosphooxy)-L-threonine + NAD(+) = 3-amino-2-oxopropyl phosphate + CO2 + NADH [RHEA:32275]
  Cofactors: a divalent metal cation
  Location: Cytoplasm
  Evidence for the pathway: by similarity
Step 5 of 5: Pyridoxine 5'-phosphate synthase, gene pdxJ (Paes_1690), UniProt B4S3G9, EC 2.6.99.2
  3-amino-2-oxopropyl phosphate + 1-deoxy-D-xylulose 5-phosphate = pyridoxine 5'-phosphate + phosphate + 2 H2O + H(+) [RHEA:15265]
  Location: Cytoplasm
  Function: Catalyzes the complicated ring closure reaction between the two acyclic compounds 1-deoxy-D-xylulose-5-phosphate (DXP) and 3-amino-2-oxopropyl phosphate (1-amino-acetone-3-phosphate or AAP) to form pyridoxine 5'-phosphate (PNP) and inorganic phosphate.
  Evidence for the pathway: by sequence model

Pathway: pyridoxine 5'-phosphate biosynthesis (cofactor biosynthesis) in Prosthecochloris aestuarii (strain DSM 271 / SK 413).
